Caption: Phosphoantigens and coculture system. A. Names and structures of major compounds in the methylerythritol phosphate pathway, including exogenous pAg HMBPP. B. Names and structures of major compounds in the mevalonate pathway, including endogenous pAgs IPP and DMAPP, the inhibitor lovastatin and the inhibitor as well as indirect pAg risedronate. C. The chemical synthetic pAg prodrug pro-C-HMBP and its active form C-HMBP. D. Workflow for isolation, purification and coculture of γ9δ2 T cells. PBMCs were isolated from donor buffy coat, followed by a 2-week culture to obtain γ9δ2 T cells, which were tested for secondary T cell activation in coculture experiments
Paper: Cell stress activates γ9δ2 T cells via endogenous phosphoantigens and butyrophilin complex dynamics. Yiming Jin, et al. Biomed Pharmacother. 2026 Feb;195(NA). PMC12964588, F1
Pathway figure: Phosphoantigens and coculture system
